Type: protein
Organism: Homo sapiens

Targets:
- [this protein] up-regulates the activity of JMJD1C by binding. PMID 32034158
- [this protein] down-regulates the activity of FOSL1 by binding. PMID 9160889
- [this protein] increases the expression of ADAM10 by transcriptional regulation. PMID 28624438
- [this protein] increases the expression of B2M by transcriptional regulation (indirect). PMID 12480693
- [this protein] increases the expression of CBS by transcriptional regulation (indirect). PMID 12427542
- [this protein] increases the expression of CEBPA by transcriptional regulation (indirect). PMID 7862113
- [this protein] increases the expression of CTSD by transcriptional regulation (indirect). PMID 9731700
- [this protein] increases the expression of FMR1 by transcriptional regulation (indirect). PMID 11058604
- [this protein] increases the expression of GATA5 by transcriptional regulation (indirect). PMID 22625849
- [this protein] increases the expression of GCK by transcriptional regulation (indirect). PMID 9677331
- [this protein] increases the expression of Hexokinase (protein family) by transcriptional regulation (indirect). PMID 9677331
- [this protein] increases the expression of MYH9 by transcriptional regulation (indirect). PMID 11467950
- [this protein] increases the expression of POMC by transcriptional regulation (indirect). PMID 19389701
- [this protein] increases the expression of S100A6 by transcriptional regulation (indirect). PMID 11118618

Regulator: USF1
Identifier: P22415
Protein name: Upstream stimulatory factor 1